Vitamins & Cofactor Biosynthesis in Streptomyces coelicolor A3(2)
Subsystem of Sco-GEM, a genome-scale metabolic model of Streptomyces coelicolor A3(2). It holds 5 reactions and 4 genes.
The model file names no subsystems; reactions are grouped by the subsystem or pathway that their identifiers have in BiGG, VMH, KEGG or MetaCyc, so a group may be only a fragment of its pathway.

1. acyl-carrier-protein phosphodiesterase, EC 3.1.4.14
   acyl carrier protein + H2O -> apoprotein + H+ + Pantetheine 4'-phosphate  (cytoplasm)
   Genes: SCJ4.27 [SCO0046]
   KEGG R01623; MetaNetX MNXR138014, MNXR139055

2. GTP:2-phospho-L-lactate guanylyltransferase, EC 2.7.7.68
   (2S)-2-Phospholactate + GTP + 2 H+ <-> (2S)-Lactyl-2-diphospho-5'-guanosine + Diphosphate  (cytoplasm)
   Genes: SC7A1.01c [SCO5557a]
   Rhea 30522; KEGG R09397; MetaNetX MNXR101200

3. (2S)-lactyl-2-diphospho-5'-guanosine:7,8-didemethyl-8-hydroxy-5-deazariboflavin lactylphosphotransferase, EC 2.7.8.28
   7,8-Didemethyl-8-hydroxy-5-deazariboflavin + (2S)-Lactyl-2-diphospho-5'-guanosine <-> Coenzyme F420-0 + GMP + 2 H+  (cytoplasm)
   Genes: SCE34.17 [SCO3036]
   Rhea 27513; KEGG R09398; MetaNetX MNXR101134, MNXR140811

4. L-glutamate:coenzyme F420-0 ligase (GDP-forming), EC 6.3.2.31
   Coenzyme F420-0 + L-Glutamate + GTP <-> Coenzyme F420-1 + GDP + Phosphate  (cytoplasm)
   Genes: SCE34.18 [SCO3037]
   Rhea 30558; KEGG R09399; MetaNetX MNXR140812, MNXR100100

5. L-glutamate:coenzyme F420-1 ligase (GDP-forming), EC 6.3.2.34
   Coenzyme F420-1 + L-Glutamate + GTP <-> Coenzyme F420 + GDP + Phosphate  (cytoplasm)
   Genes: SCE34.18 [SCO3037]
   Rhea 30526; KEGG R09400; MetaNetX MNXR100101

Genes: SCJ4.27, SCE34.18, SCE34.17, SC7A1.01c